urolithin M7 (cpd32139) in ModelSEED biochemistry

formula C13H7O5, charge -1, mass 244.203; SMILES O=c1oc2cc(O)ccc2c2c([O-])cc(O)cc12; InChIKey AKJHSPSPAOUDFT-UHFFFAOYSA-M

MetaCyc CPD-20708

Formed in:
- Donor-H2 + urolithin E <=> H2O + Acceptor + urolithin M7 (rxn42722)
- Donor-H2 + 3,8,9,10-tetrahydroxy-urolithin <=> H2O + Acceptor + urolithin M7 (rxn43965)
Consumed in:
- Donor-H2 + urolithin M7 <=> H2O + Acceptor + 3,8-dihydroxy-urolithin (rxn44645)